FGFR2c ligand binding and activation

Organism: Homo sapiens
Source: Reactome R-HSA-190375; GO: fibroblast growth factor receptor signaling pathway (GO:0008543)

This pathway depicts the binding of an experimentally-verified range of ligands to FGFR2c. While binding affinities may vary considerably within this set, the ligands listed have been established to bring about receptor activation at their reported physiological concentrations.
Evidence (PubMed): 16597617

Parent pathway: FGFR2 ligand binding and activation

Steps in order:

Reaction 1: FGFR2c binds to FGF
Inputs: HS [extracellular region] + 2 FGFR2c-binding FGFs [extracellular region] + 2 FGFR2c [plasma membrane]
Outputs: FGFR2c homodimer bound to FGF [plasma membrane]
Activators (+): HS [extracellular region]
In this reaction, FGF receptor 2c in the plasma membrane binds an associating extracellular ligand, a requisite step for subsequent activation. The resulting complex consists of dimerized receptor, two ligand molecules, and heparan sulfate. Two isoforms of FGFR2c generated by alternative splicing and differing only by the presence ("long") or absence ("short") of two amino acid residues at positions 428-429 are equally active in ligand binding and dimerization but differ in their abilities to interact with downstream targets.
Where:
  HS = heparan sulfate
  FGFR2c-binding FGFs = any of FGF1, FGF2(143-288), FGF4, FGF5-1, FGF6, FGF8-1, FGF9, FGF16, FGF17-1, FGF18, FGF20, GalNAc-T178-FGF23(25-251)
  GalNAc-T178-FGF23(25-251): with O-(N-acetylamino)galactosyl-L-threonine at 178
  FGFR2c = any of FGFR2-1, FGFR2-5
  FGFR2c homodimer bound to FGF = any of FGFR2c long homodimer bound to FGF, FGFR2c short homodimer bound to FGF
  FGFR2c long homodimer bound to FGF = complex of HS, 2 FGFR2c-binding FGFs, FGFR2c long homodimer
  FGFR2c long homodimer = complex of 2 FGFR2-1
  FGFR2c short homodimer bound to FGF = complex of FGFR2c short homodimer, HS, 2 FGFR2c-binding FGFs
  FGFR2c short homodimer = complex of 2 FGFR2-5
Evidence (PubMed): 15863029, 16597617
Next: step 2

Reaction 2: Autocatalytic phosphorylation of FGFR2c
Inputs: 16 ATP [cytosol] + FGFR2c homodimer bound to FGF [plasma membrane]
Outputs: 16 ADP [cytosol] + Activated FGFR2c homodimer bound to FGF [plasma membrane]
Enzyme or catalyst: FGFR2c homodimer bound to FGF [plasma membrane], protein tyrosine kinase activity (EC 2.7.10.2)
The intrinsic protein tyrosine kinase activity of the activated FGFR2c receptor leads to multiple phosphorylation events, creating a number of binding sites on its cytoplasmic tail for membrane bound docking proteins to gather intracellular signaling mediators. Two isoforms of FGFR2c generated by alternative splicing and differing only by the presence ("long") or absence ("short") of two amino acid residues at positions 428-429 are equally active in autophosphorylation, but differ in their abilities to interact with downstream targets. Based on sequence alignment, FGFR2 contains all 8 of the cytoplasmic tyrosine residues identified in FGFR1.
Where:
  Activated FGFR2c homodimer bound to FGF = any of Activated FGFR2c long homodimer, Activated FGFR2c short homodimer bound to FGF
  Activated FGFR2c long homodimer = complex of 2 p-8Y-FGFR2c long, HS, 2 FGFR2c-binding FGFs
  p-8Y-FGFR2c long: with O4'-phospho-L-tyrosine at 466, O4'-phospho-L-tyrosine at 586, O4'-phospho-L-tyrosine at 588, O4'-phospho-L-tyrosine at 656, O4'-phospho-L-tyrosine at 657, O4'-phospho-L-tyrosine at 733, O4'-phospho-L-tyrosine at 769, O4'-phospho-L-tyrosine at 779
  Activated FGFR2c short homodimer bound to FGF = complex of 2 p-8Y-FGFR2-5, HS, 2 FGFR2c-binding FGFs
  p-8Y-FGFR2-5: with O4'-phospho-L-tyrosine at 464, O4'-phospho-L-tyrosine at 584, O4'-phospho-L-tyrosine at 586, O4'-phospho-L-tyrosine at 654, O4'-phospho-L-tyrosine at 655, O4'-phospho-L-tyrosine at 731, O4'-phospho-L-tyrosine at 767, O4'-phospho-L-tyrosine at 777
Evidence (PubMed): 8622701, 1379698, 1656221, 11294897, 1697263
Leads on, in another pathway, to: Activated FGFR2 binds FRS2 (in FRS-mediated FGFR2 signaling); Activated FGFR2 binds SHC1 (in SHC-mediated cascade:FGFR2); Activated FGFR2 binds PLCG1 (in Phospholipase C-mediated cascade; FGFR2); Activated FGFR2 binds FRS3 (in FRS-mediated FGFR2 signaling)

Members (13): FGF1, FGF16, FGF17, FGF18, FGF2, FGF20, FGF23, FGF4, FGF5, FGF6, FGF8, FGF9, FGFR2